Transcription factor: PRDM13 (PR/SET domain 13)
Species: Homo sapiens
Database: CollecTRI
Content: signed transcription factor to target gene interactions collected from curated and text-mined resources

Repressed targets (1):
- TLX1 (T cell leukemia homeobox 1): ExTRI, NTNU curated; PMID 23639443

Targets with no sign in the literature, counted as activated by default (2):
- PTF1A (pancreas associated transcription factor 1a): ExTRI; PMID 23639443
- TLX3 (T cell leukemia homeobox 3): ExTRI; PMID 23639443
